gamma-L-glutamyl-L-2-aminobutyrate:glycine ligase (ADP-forming)
KEGG reaction R10994

[Equation]
ATP + gamma-L-Glutamyl-L-2-aminobutyrate + Glycine <=> ADP + Orthophosphate + Ophthalmate

[Compounds]
* ATP (C00002, C10H16N5O13P3)
* ADP (C00008, C10H15N5O10P2)
* Orthophosphate (C00009, H3PO4)
* Glycine (C00037, C2H5NO2)
* gamma-L-Glutamyl-L-2-aminobutyrate (C21015, C9H16N2O5)
* Ophthalmate (C21016, C11H19N3O6)

[Substrate-product pairs]
* ATP / ADP (RC00002)
* Glycine / Ophthalmate (RC00096)
* gamma-L-Glutamyl-L-2-aminobutyrate / Ophthalmate (RC00141)

[Pathways]
* Cysteine and methionine metabolism (map00270)
* Metabolic pathways (map01100)

[Enzymes]
* glutathione synthase (EC 6.3.2.3)

[Orthologs]
* glutathione synthase (gshB, K01920): human GSS; E. coli gshB
* glutathione synthase (GSS, K21456): human GSS; budding yeast GSH2; Arabidopsis GSH2

[Cross-references]
* RHEA: 72078
